# Probable lysozyme from lambdoid prophage Qin (arrQ, b1554, UniProt P76159)

Organism: Escherichia coli K-12 MG1655
EC: 3.2.1.17
General function: peptidoglycan catabolic process
Specific function: Essential for lysis of bacterial cell wall, by showing cell wall hydrolyzing activity.

## Gene Ontology
Function: cell wall macromolecule catabolic process; cytolysis; defense response to bacterium; lysozyme activity; peptidoglycan catabolic process